Pathway figure: Myelin Activates FAK/Akt/NFKB Pathways and Provokes CR3-Dependent Inflammatory Response in Murine System
Paper: Myelin Activates FAK/Akt/NF-κB Pathways and Provokes CR3-Dependent Inflammatory Response in Murine System. Xin Sun, et al. PLoS One. 2010;5(2):e9380. PMC2826415, F10
Candidate Homo sapiens genes, from OCR of the figure and alias matching: REL, PIK3CA, NFKB2, PIK3CB, PIK3CD, PTK2, NFKB1, PIK3R4, RELB, AKT1, AKT2, PIK3R3, RELA, AKT3, PIK3R5, PIK3CG, PIK3R6

Caption: Myelin debris generated in injured CNS or demyelinating diseases may bind to CR3 and then activate NF-κB through FAK/PI3K/Akt pathway, therefore initiating gene expression of pro-inflammatory mediators.
